MePn (cpd25960) in ModelSEED biochemistry

formula CH4O3P, charge -1, mass 96.0; SMILES CP(=O)([O-])O; InChIKey YACKEPLHDIMKIO-UHFFFAOYSA-M

Synonyms: (methyl)phosphonate; (methyl)phosphonic acid; Methylphosphonate; hydrogen methylphosphonate; methylphosphonate; methylphosphonate monoanion; methylphosphonic acid

KEGG C20396; MetaCyc CPD0-1068; ChEBI 68684

Formed in:
- O2 + 2-Hydroxyethylphosphonate => H+ + H2CO3 + MePn (rxn40068, EC 1.13.11.73)
Consumed in:
- ATP + MePn => Adenine + RPnTP (rxn26456, EC 2.7.8.37)
- O2 + 2-Oxoglutarate + MePn => CO2 + Succinate + Hydroxymethylphosphonate (rxn54801)